Organism: Syntrophotalea carbinolica (strain DSM 2380 / NBRC 103641 / GraBd1) (Pelobacter carbinolicus)

Sub-pathway: (S)-dihydroorotate from bicarbonate
Step 1 of 3: Carbamoyl phosphate synthase small chain, gene carA (Pcar_1613), UniProt Q3A450, EC 6.3.5.5
  hydrogencarbonate + L-glutamine + 2 ATP + H2O = carbamoyl phosphate + L-glutamate + 2 ADP + phosphate + 2 H(+) [RHEA:18633]
  L-glutamine + H2O = L-glutamate + NH4(+) [RHEA:15889]
  Function: Small subunit of the glutamine-dependent carbamoyl phosphate synthetase (CPSase). CPSase catalyzes the formation of carbamoyl phosphate from the ammonia moiety of glutamine, carbonate, and phosphate donated by ATP, constituting the first step of 2 biosynthetic pathways, one leading to arginine and/or urea and the other to pyrimidine nucleotides. The small subunit (glutamine amidotransferase) binds and cleaves glutamine to supply the large subunit with the substrate ammonia.
  Evidence for the pathway: by sequence model
Step 2 of 3: Aspartate carbamoyltransferase catalytic subunit, gene pyrB (Pcar_1615), UniProt Q3A448, EC 2.1.3.2
  carbamoyl phosphate + L-aspartate = N-carbamoyl-L-aspartate + phosphate + H(+) [RHEA:20013]
  Evidence for the pathway: by sequence model
Step 3 of 3: Dihydroorotase, gene pyrC (Pcar_1614), UniProt Q3A449, EC 3.5.2.3
  (S)-dihydroorotate + H2O = N-carbamoyl-L-aspartate + H(+) [RHEA:24296]
  Cofactors: Zn(2+)
  Function: Catalyzes the reversible cyclization of carbamoyl aspartate to dihydroorotate.
  Evidence for the pathway: by sequence model

Sub-pathway: UMP from orotate
Step 2 of 2: Orotidine 5'-phosphate decarboxylase, gene pyrF (Pcar_0684), UniProt Q3A6R4, EC 4.1.1.23
  orotidine 5'-phosphate + H(+) = UMP + CO2 [RHEA:11596]
  Evidence for the pathway: by sequence model

Pathway: UMP biosynthesis via de novo pathway (pyrimidine metabolism) in Syntrophotalea carbinolica (strain DSM 2380 / NBRC 103641 / GraBd1) (Pelobacter carbinolicus).
